Thermodynamics of the reactions of glucose-1-phosphate guanylyltransferase (EC 2.7.7.34), NIST TECRDB

GTP(aq) + D-glucose 1-phosphate(aq) = GDPglucose(aq) + pyrophosphate(aq)
  Verachtert H.; Rodriguez P.; Bass S.T.; Hansen R.G.; J. Biol. Chem.; 241 2007 (1966). Method: enzymatic assay and spectrophotometry. Buffer: Tris.
  - K' 0.25, T 303.15 K, pH 7.8, rating C